A biosynthetic gene cluster
Organism: Colletotrichum orbiculare 104-T (MAFF 240422) (NCBI taxon 1213857)
Biosynthetic class: terpene, Sesterterpene (synthases btcAco)
Locus: AMCV02000011.1, positions 397493-419207. Evidence linking the locus to the compound: Heterologous expression [doi:10.1016/j.tetlet.2018.02.022]; Knock-out studies [doi:10.1111/mpp.12766, doi:10.1016/j.tetlet.2018.02.022]
Annotation: completeness complete, quality high, entry pending.

Genes, in cluster order
btcAco (Cob_v004818, TDZ21940.1; 712 aa, - strand): "bifunctional terpene synthase", "sesterterpene synthase". predicted role: biosynthetic; domains Terpene_synth_C
btcCco (Cob_v004819, TDZ22090.1; 520 aa, - strand): Cytochrome P450 monooxygenase. predicted role: biosynthetic, additional; domains p450
Cob_v004820 (TDZ21876.1; 321 aa, + strand): hypothetical protein. predicted role: biosynthetic; domains DUF3328
btcBco (Cob_v004821, TDZ21877.1; 803 aa, - strand): Cytochrome P450 monooxygenase. predicted role: biosynthetic, additional; domains p450
Cob_v004822 (TDZ21874.1; 110 aa, + strand): hypothetical protein
BOA7-1 (Cob_v004823, TDZ21875.1; 892 aa, + strand): Cytochrome P450 monooxygenase BOA7. predicted role: biosynthetic, additional; domain order TauD

References: doi:10.1016/j.tetlet.2018.02.022, doi:10.1111/mpp.12766, doi:10.1021/acs.orglett.7b03418

This cluster makes betaestacin I, betaestacin III, betaestacin IV, betaestacin Va and 3 more (MIBiG BGC0002956).

Compounds
betaestacin I: C25H40, 340.3130 Da; SMILES CC1=CC[C@@](CC[C@H]2C(C)C)(C)[C@]2([H])C/C=C(C)\[C@@]3([H])/C([C@@H](C)CC3)=C/C1; structure evidence: NMR [doi:10.1021/acs.orglett.7b03418]
betaestacin III: C25H40O, 356.3079 Da; SMILES C[C@H]\1CC[C@@H]/2/C1=C/C/C(=C/C[C@@]3(CC[C@H]([C@H]3C/C=C2/C)[C@H](C)CO)C)/C; structure evidence: NMR [doi:10.1016/j.tetlet.2018.02.022]; database ids pubchem:139591236
betaestacin IV: C25H38O2, 370.2872 Da; SMILES C[C@H]\1CC[C@@H]/2/C1=C/C/C(=C/C[C@@]3(CC[C@H]([C@H]3C/C=C2/C)[C@H](C)C(=O)O)C)/C; structure evidence: NMR [doi:10.1016/j.tetlet.2018.02.022]; database ids pubchem:139591237
betaestacin Va: C25H40O5, 420.2876 Da; SMILES C/C/1=C/C[C@@H]2[C@@H](CC[C@]2(C[C@H]([C@](C/C=C\3/[C@H]1CC[C@@]3(C)O)(C)O)O)C)[C@H](C)C(=O)O; structure evidence: NMR [doi:10.1016/j.tetlet.2018.02.022]; database ids pubchem:139591238
betaestacin Vb: C25H40O5, 420.2876 Da; SMILES C/C/1=C/C[C@@H]2[C@@H](CC[C@]2(C[C@H]([C@@](C/C=C\3/[C@H]1CC[C@@]3(C)O)(C)O)O)C)[C@H](C)C(=O)O; structure evidence: NMR [doi:10.1016/j.tetlet.2018.02.022]; database ids pubchem:139591239
betaestacin Vc: C25H38O4, 402.2770 Da; SMILES C/C/1=C/C[C@@H]2[C@@H](CC[C@]2(C[C@H](C(=C)C/C=C\3/[C@H]1CC[C@@]3(C)O)O)C)[C@H](C)C(=O)O; structure evidence: NMR [doi:10.1016/j.tetlet.2018.02.022]; database ids pubchem:139591240
betaestacin VI: C25H38O3, 386.2821 Da; SMILES C[C@H]1CCC/2=C1[C@H](C/C(=C/C[C@@]3(CC[C@H]([C@H]3C/C=C2/C)[C@H](C)C(=O)O)C)/C)O; structure evidence: NMR [doi:10.1016/j.tetlet.2018.02.022]; database ids chebi:217855, pubchem:139591241